1-Naphthoic acid + Oxygen + NADH + H+ <=> cis-1,2-Dihydroxy-1,2-dihydro-8-carboxynaphthalene + NAD+
KEGG reaction R06919

Equation:
1-Naphthoic acid + Oxygen + NADH + H+ <=> cis-1,2-Dihydroxy-1,2-dihydro-8-carboxynaphthalene + NAD+

Compounds:
  NAD+ (C00003, C21H28N7O14P2)
  NADH (C00004, C21H29N7O14P2)
  Oxygen (C00007, O2)
  H+ (C00080, H)
  1-Naphthoic acid (C14091, C11H8O2)
  cis-1,2-Dihydroxy-1,2-dihydro-8-carboxynaphthalene (C14092, C11H10O4)

Substrate-product pairs:
  NAD+ / NADH (RC00001)
  1-Naphthoic acid / cis-1,2-Dihydroxy-1,2-dihydro-8-carboxynaphthalene (RC00091)

Pathways:
  Naphthalene degradation (map00626)
  Microbial metabolism in diverse environments (map01120)

Enzymes:
  (EC 1.14.12.-)

Comment:
  1-naphthoic acid dioxygenase
